MNXR152429: UDP-glucose:isoflavone 7-O-beta-D-glucosyltransferase

Reaction: UDP (MNXM1102128) + biochanin A 7-O-beta-D-glucoside (MNXM1371469) + H(+) (MNXM1) = UDP-alpha-D-glucose (MNXM1364019) + biochanin A (MNXM1728)
Mass and charge balanced.
Compounds:
- UDP (MNXM1102128; chebi:58223), C9H11N2O12P2, charge -3, SMILES O=C1C=CN([C@@H]2O[C@H](COP(=O)([O-])OP(=O)([O-])[O-])[C@@H](O)[C@H]2O)C(=O)N1
- biochanin A 7-O-beta-D-glucoside (MNXM1371469; chebi:77804), C22H21O10, charge -1, SMILES COC1=CC=C(C2=COC3=CC(O[C@@H]4O[C@H](CO)[C@@H](O)[C@H](O)[C@H]4O)=CC([O-])=C3C2=O)C=C1
- H(+) (MNXM1; mnx:PROTON), H, charge 1, SMILES [H+]
- UDP-alpha-D-glucose (MNXM1364019; chebi:58885), C15H22N2O17P2, charge -2, SMILES O=C1C=CN([C@@H]2O[C@H](COP(=O)([O-])OP(=O)([O-])O[C@H]3O[C@H](CO)[C@@H](O)[C@H](O)[C@H]3O)[C@@H](O)[C@H]2O)C(=O)N1
- biochanin A (MNXM1728; chebi:58194), C16H11O5, charge -1, SMILES COC1=CC=C(C2=COC3=C(C2=O)C(O)=CC([O-])=C3)C=C1
EC numbers: 2.4.1.170 (isoflavone 7-O-glucosyltransferase)

The same reaction in each source database:
- KEGG R06795 (UDP-glucose:isoflavone 7-O-beta-D-glucosyltransferase): Biochanin A + UDP-glucose <=> Biochanin A-beta-D-glucoside + UDP
- MetaCyc RXN-4702: UDP-alpha-D-glucose + biochanin-A => biochanin A-7-O-glucoside + UDP
- Rhea 55416: biochanin A + UDP-alpha-D-glucose = biochanin A 7-O-beta-D-glucoside + UDP + H(+)
- ModelSEED rxn04610 (UDP-glucose:isoflavone 7-O-beta-D-glucosyltransferase; R06795): UDP-glucose + H+ + Biochanin A = UDP + Biochanin A-beta-D-glucoside
- ModelSEED rxn23972 (RXN-4702.c): H+ + Biochanin A + UDP-GLUCOSE = UDP + Biochanin A-beta-D-glucoside
